Left side:
- 1',3'-bis-[1-acyl-sn-glycero-3-phospho]-glycerol [2,2'-dilysocardiolipin(2−)]: CHEBI:75137; formula C11H18O15P2R2, charge -2; SMILES *C(=O)OC[C@@H](O)COP(=O)([O-])OCC(O)COP(=O)([O-])OC[C@H](O)COC(*)=O
- octanoyl-CoA [octanoyl-CoA(4−)]: CHEBI:57386; formula C29H46N7O17P3S, charge -4; SMILES CCCCCCCC(=O)SCCNC(=O)CCNC(=O)[C@H](O)C(C)(C)COP(=O)([O-])OP(=O)([O-])OC[C@H]1O[C@@H](n2cnc3c(N)ncnc32)[C@H](O)[C@@H]1OP(=O)([O-])[O-]
Right side:
- 1'-[1-acyl-2-octanoyl-sn-glycero-3-phospho],3'-[1-acyl,2-hydroxy-sn-glycero-3-phospho]-glycerol [2-capryloyl-2'-monolysocardiolipin(2−)]: CHEBI:75993; formula C19H32O16P2R2, charge -2; SMILES *C(=O)OC[C@@H](O)COP(=O)([O-])OCC(O)COP(=O)([O-])OC[C@@H](COC(*)=O)OC(=O)CCCCCCC
- CoA [coenzyme A(4−)]: CHEBI:57287; formula C21H32N7O16P3S, charge -4; SMILES CC(C)(COP(=O)([O-])OP(=O)([O-])OC[C@H]1O[C@@H](n2cnc3c(N)ncnc32)[C@H](O)[C@@H]1OP(=O)([O-])[O-])[C@@H](O)C(=O)NCCC(=O)NCCS
Reaction SMILES (left to right): *C(=O)OC[C@@H](O)COP(=O)([O-])OCC(O)COP(=O)([O-])OC[C@H](O)COC(*)=O.CCCCCCCC(=O)SCCNC(=O)CCNC(=O)[C@H](O)C(C)(C)COP(=O)([O-])OP(=O)([O-])OC[C@H]1O[C@@H](N2C=NC3=C2N=CN=C3N)[C@H](O)[C@@H]1OP(=O)([O-])[O-]>>*C(=O)OC[C@@H](O)COP(=O)([O-])OCC(O)COP(=O)([O-])OC[C@@H](COC(*)=O)OC(=O)CCCCCCC.CC(C)(COP(=O)([O-])OP(=O)([O-])OC[C@H]1O[C@@H](N2C=NC3=C2N=CN=C3N)[C@H](O)[C@@H]1OP(=O)([O-])[O-])[C@@H](O)C(=O)NCCC(=O)NCCS
Status: approved, chemically balanced.

Enzymes curated in Swiss-Prot (4 proteins, 4 organisms):
- Mus musculus (Mouse): Lclat1, Lysocardiolipin acyltransferase 1 (Q3UN02; physiological direction left-to-right; experimental; PMID:15152008)
- Danio rerio (Zebrafish) (Brachydanio rerio): lclat1, Lysocardiolipin acyltransferase 1 (Q6NYV8; physiological direction left-to-right; by similarity)
- Gallus gallus (Chicken): LCLAT1, Lysocardiolipin acyltransferase 1 (Q5F3X0; physiological direction left-to-right; by similarity)
- Homo sapiens (Human): LCLAT1, Lysocardiolipin acyltransferase 1 (Q6UWP7; physiological direction left-to-right; by similarity)

Literature: PMID:15152008

These participants make up RHEA:38627: 1',3'-bis-[1-acyl-sn-glycero-3-phospho]-glycerol + octanoyl-CoA = 1'-[1-acyl-2-octanoyl-sn-glycero-3-phospho],3'-[1-acyl,2-hydroxy-sn-glycero-3-phospho]-glycerol + CoA
